A biochemical reaction

Equation
ATP + dIDP <=> ADP + dITP

Compounds
ATP (C00002, C10H16N5O13P3)
ADP (C00008, C10H15N5O10P2)
dIDP (C01344, C10H14N4O10P2)
dITP (C01345, C10H15N4O13P3)

Substrate-product pairs
ATP / ADP (RC00002)
dIDP / dITP (RC00002)

Pathways
Purine metabolism (map00230)
Nucleotide metabolism (map01232)

This reaction is ATP:dIDP phosphotransferase.
KEGG reaction R03530

Enzymes
nucleoside-diphosphate kinase (EC 2.7.4.6)

Orthologs
nucleoside-diphosphate kinase (ndk, NME, K00940): human NME6, NME7, NME1, NME2, NME3, NME4, NME1-NME2, NME5; budding yeast YNK1; Arabidopsis NDPK1, NDPK3, AT4G23900, NDPK2; E. coli ndk
adenylate/nucleoside-diphosphate kinase (AK9, K18533): human AK9

Cross-references
RHEA: 30942
